Genes encoding carotenoid biosynthetic enzymes of Aurantiochytrium sp
A Possible Trifunctional β-Carotene Synthase Gene Identified in the Draft Genome of Aurantiochytrium sp. Strain KH105. Hiroaki Iwasaka, et al. Genes (Basel). 2018 Apr;9(4):200. PMC5924542, F1

Genes encoding carotenoid biosynthetic enzymes of Aurantiochytrium sp. KH105. (a) The biosynthetic pathway for astaxanthin includes eight major enzymes, including geranyl diphosphate synthase (GDPS), farnesyl diphosphate synthase (FDPS), geranylgeranyl diphosphate synthase (CrtE), phytoene synthase (CrtB), phytoene desaturase (CrtI), lycopene cyclase (CrtY), β-carotene ketorase (CrtO), and β-carotene hydroxylase (CrtZ). Green lines indicate common pathways shared by many prokaryotes and eukaryotes, while blue lines indicate other pathways [,,,,,,,,]. In the genome of Aurantiochytrium sp. KH105, three genes for crtB, crtI, and crtY are consecutively fused into a single, gene, crtIBY. The fused gene likely promotes the process from geranylgeranyl pyrophosphate (GGPP) to β-carotene; (b) Two copies of GDPS, FDPS, crtE, crtIBY, crtO, and crtZ were found in different scaffolds. The numbers and lengths (kb) of scaffolds are shown, and directions of the genes are indicated by arrows.
